Level of organisation: Tissue
Organ: respiratory tract
Component: process reflex (GO:0060004), object trigeminal nerve (UBERON:0001645), action increased
Component: object cough (D003371), action increased
Component: object Respiratory Hypersensitivity (D012130), action increased
Component: object Dyspnea (D004417), action increased
Upstream events: Increased Respiratory irritability and Chronic Cough,

Name: Trigeminal and/or vagal nerve excitation causes Airway Hyper-responsiveness,Cough, Dyspnea
Key event 1223, AOP-Wiki

Part of:
- Volatile Organic Chemicals Activate TRPA1 Receptor to Induce Sensory Pulmonary Irritation (AOP 196, as adverse outcome)